DNA replication fork-blocking protein FOB1
KEGG ortholog K12577
Symbol: FOB1

[Pathways]
- Cell cycle - yeast (map04111)

[Genes in model organisms]
- Saccharomyces cerevisiae (budding yeast): FOB1

[References]
- Amon A. A decade of Cdc14--a personal perspective. Delivered on 9 July 2007 at the 32nd FEBS Congress in Vienna, Austria. FEBS J 275:5774-84 (2008) doi:10.1111/j.1742-4658.2008.06693.x
- Di Felice F et al. FOB1 affects DNA topoisomerase I in vivo cleavages in the enhancer region of the Saccharomyces cerevisiae ribosomal DNA locus. Nucleic Acids Res 33:6327-37 (2005) doi:10.1093/nar/gki950
